Phb2: innate immunity interactions
Curated in InnateDB. Organism: Mus musculus.

Akt2 physically interacts with Phb2 (physical interaction). coimmunoprecipitation, skeletal muscle myoblast, myoblast cell line, PMID 17565718
Eed interacts with Phb2 (physical association). coimmunoprecipitation, stem cell, embryo, PMID 24457600; affinity chromatography technology, PMID 24457600